Reaction: beta-D-glucose (MNXM1364060) + (E)-sinapyl alcohol (MNXM1368947) = 4-O-(beta-D-glucosyl)-trans-4-sinapoyl alcohol (MNXM6446) + H2O (WATER)
Mass and charge balanced.
Compounds:
- beta-D-glucose (MNXM1364060; chebi:15903), C6H12O6, charge 0, SMILES OC[C@H]1O[C@@H](O)[C@H](O)[C@@H](O)[C@@H]1O
- (E)-sinapyl alcohol (MNXM1368947; chebi:64557), C11H14O4, charge 0, SMILES COC1=CC(/C=C/CO)=CC(OC)=C1O
- 4-O-(beta-D-glucosyl)-trans-4-sinapoyl alcohol (MNXM6446; chebi:9380), C17H24O9, charge 0, SMILES COC1=CC(/C=C/CO)=CC(OC)=C1O[C@@H]1O[C@H](CO)[C@@H](O)[C@H](O)[C@H]1O
- H2O (WATER; mnx:WATER), H2O, charge 0, SMILES [H]O[H]

The same reaction in each source database:
- ModelSEED: H2O + Syringin = beta-D-Glucose + Sinapyl alcohol

Names: Syringin beta-D-glucosidase; R03604; coniferin beta-glucosidase
EC numbers: 3.2.1.126 (coniferin beta-glucosidase)
Source identifiers: ModelSEED rxn15412
MetaNetX MNXR173341
